Actin-ribonucleoprotein complex (GTF2F1, HNRNPU, POLR2A)
Homo sapiens, CORUM

Functions: actin binding; DNA-templated transcription
Cell line: HeLa cells
Purification: affinity chromatography technology; coimmunoprecipitation; far western blotting
Reference: PMID 15711563

Subunits (3):
- GTF2F1 (general transcription factor IIF subunit 1): General transcription factor IIF subunit 1
- HNRNPU (heterogeneous nuclear ribonucleoprotein U): Heterogeneous nuclear ribonucleoprotein U
- POLR2A (RNA polymerase II subunit A): DNA-directed RNA polymerase II subunit RPB1
